Target: SECISBP2
Organism: Homo sapiens
Identifier: Q96T21
Protein name: Selenocysteine insertion sequence-binding protein 2

Regulation collected from pathway and interaction resources:
1. AR (Androgen receptor) regulates transcription of SECISBP2 [HTRIdb; PMID 20610535]
2. Binding partners, no direction known: APP [HINT, InnateDB; PMID 21244100, 21832049]; ATXN7L3 [HPRD, SPIKE; PMID 16713569, 17145710]; SMAD9 [HPRD, SPIKE; PMID 15231748, 16713569]

Intercellular roles and location: intracellular